# hsa-miR-450b-3p

Organism: Homo sapiens
Source: miRTarBase
Content: experimentally tested microRNA to target interactions; genes are those of the organism named

Weak evidence from HITS-CLIP, PMID 19536157 (7):
- TOP2B (DNA topoisomerase II beta)
- CD4 (CD4 molecule)
- RPS6KA1 (ribosomal protein S6 kinase A1)
- RAB21 (RAB21, member RAS oncogene family)
- PEAK1 (pseudopodium enriched atypical kinase 1)
- NCAPG2 (non-SMC condensin II complex subunit G2)
- ABHD12 (abhydrolase domain containing 12, lysophospholipase)

Weak evidence from HITS-CLIP, PMID 23313552 (10):
- ISCA2 (iron-sulfur cluster assembly 2)
- MICA (MHC class I polypeptide-related sequence A)
- DCTN5 (dynactin subunit 5)
- BRI3BP (BRI3 binding protein)
- NSD1 (nuclear receptor binding SET domain protein 1)
- TNFRSF10B (TNF receptor superfamily member 10b)
- ABHD14A-ACY1 (ABHD14A-ACY1 readthrough)
- WFDC6 (WAP four-disulfide core domain 6)
- TMED2 (transmembrane p24 trafficking protein 2)
- ACY1 (aminoacylase 1)

Weak evidence from HITS-CLIP, PMID 23824327 (16):
CALHM5, DARS1, ELOC, GALNT10, HMGN5, LDHA, PDF, SCO1, SHE, SP110, STAG1, TENT5B, THAP1, UBE2F, WASF2, ZNF439

Weak evidence from HITS-CLIP, PMID 27418678 (4):
CLSPN GRIK2 LDB1 ZNF257

Weak evidence from PAR-CLIP, PMID 20371350 (3):
GOLGA4 IGFBP5 MTRNR2L1

Weak evidence from PAR-CLIP, PMID 21572407 (4):
EMB, RB1, STC2, TMEM245

Weak evidence from PAR-CLIP, PMID 22012620 (6):
SOD2, BUB1, CLOCK, SULT1B1, PACS1, GPR137C

Weak evidence from PAR-CLIP, PMID 23446348 (16):
- CACYBP (calcyclin binding protein)
- CHST6 (carbohydrate sulfotransferase 6)
- COX19 (cytochrome c oxidase assembly factor COX19)
- H2AC13 (H2A clustered histone 13)
- H2BC7 (H2B clustered histone 7)
- HYCC2 (hyccin PI4KA lipid kinase complex subunit 2)
- IVD (isovaleryl-CoA dehydrogenase)
- KCTD21 (potassium channel tetramerization domain containing 21)
- KIF1C (kinesin family member 1C)
- LMTK2 (lemur tail kinase 2)
- LRRC55 (leucine rich repeat containing 55)
- MINDY2 (MINDY lysine 48 deubiquitinase 2)
- PRPF4 (pre-mRNA splicing tri-snRNP complex factor PRPF4)
- RAB9A (RAB9A, member RAS oncogene family)
- SLC16A13 (solute carrier family 16 member 13)
- ZFP14 (ZFP14 zinc finger protein)

Weak evidence from PAR-CLIP, PMID 23592263 (13):
PPP1R15B STAU1 STMN1 PPM1F LMBR1L H4C14 ZNF275 CDK2 CNNM4 POFUT3 PEX10 SPRY4 H4C15

Weak evidence from PAR-CLIP, PMID 23708386 (1):
CNGA2

Weak evidence from PAR-CLIP, PMID 26701625 (4):
- HOXB6 (homeobox B6)
- GPAT4 (glycerol-3-phosphate acyltransferase 4)
- EMC10 (ER membrane protein complex subunit 10)
- INAFM1 (InaF motif containing 1)

Weak evidence from PAR-CLIP, PMID 27292025 (2):
BMPR1A, MFGE8
